Left side:
- aldehydo-D-ribose 5-phosphate [aldehydo-D-ribose 5-phosphate(2−)]: CHEBI:58273; formula C5H9O8P, charge -2; SMILES O=C[C@H](O)[C@H](O)[C@H](O)COP(=O)([O-])[O-]
Right side:
- D-ribose 5-phosphate [D-ribofuranose 5-phosphate(2−)]: CHEBI:78346; formula C5H9O8P, charge -2; SMILES O=P([O-])([O-])OC[C@H]1OC(O)[C@H](O)[C@@H]1O
Reaction SMILES (left to right): O=C[C@H](O)[C@H](O)[C@H](O)COP(=O)([O-])[O-]>>O=P([O-])([O-])OC[C@H]1OC(O)[C@H](O)[C@@H]1O
Status: approved, chemically balanced.

These participants make up RHEA:54528: aldehydo-D-ribose 5-phosphate = D-ribose 5-phosphate
